Regulated operon: ytaP
Organism: Bacillus subtilis 168
Source: DBTBS 4.1

Genes
Genes Synonyms Direction Genome position Function COG ID
ytaP
- 3095665..3096564 COG0412Q

Operon evidence: Genome analysis
Reference: Lapidus A, et al. (1997), Genbank AF008220

Promoters

No Data

Terminator

Terminator sequence Absolute position Position from stop codon Free energy [kcal/mol] Downstream of
AAAAAGACCGTTTTGTGTGAAAACGGTCTTTTTGTTTCCTTTT
     >>>>>>>>>     <<<<<<<<<
3095621..3095643
22..44
-13.9
ytaP
